mTOR at the nexus of nutrition, growth, ageing and disease
mTOR at the nexus of nutrition, growth, ageing and disease. Grace Y. Liu, et al. Nat Rev Mol Cell Biol. ;21(4):183-203. PMC7102936, Fig. 6:

A. mTOR complex 1 (mTORC1) and mTORC2 participate in cancer pathogenesis by underwriting biosynthetic programmes and promoting proliferation and survival. Emerging evidence also implicates mTORC2 activity in metastatic transformations. B. Modulation of mTORC1 signalling in ageing cells may enable us to slow the molecular clock. mTORC1 activates processes that may accelerate cellular and tissue ageing, including protein synthesis, mitochondrial energy production and entry into senescence. Chronic mTORC1 activation also blocks autophagic clearance of damaged cellular components. Inhibition of this pathway — by either rapamycin treatment, genetic inactivation of mTORC1 or dietary restriction — has been shown to extend lifespan and improve physiological performance across a range of model organisms. 4E-BP, 4E-binding protein; HIF1α, hypoxia inducible factor 1α; PKC, protein kinase C; ROS, reactive oxygen species; SGK, serum- and glucocorticoid-induced protein kinase; S6K1, p70 S6 kinase 1; SREBP, sterol regulatory element binding protein.

Automatic matches of the figure's words to Homo sapiens gene names (unchecked): MAGEE1, PRKCA, PRKCE, PRKCG, PRKCH, PRKCQ, PRKCB, PRKCD, PRKCI, PRKCZ, PRKD3, SGK1, AKT2, AKT3, AKT1, HIF1A, RPS6KB1
